EC 3.2.1.6: endo-1,3(4)-beta-glucanase (BRENDA) (part 2 of 4)
Reaction: (Glcbeta(1-3))n + H2O = Laminaripentaose + (Glcbeta(1-3))n-5

Protein in Flavobacterium dormitator: var. glucanolyticae FA-5 [Nagasaki 1981, Nagata 1990a, Nagata 1990b]
Natural substrates and products in Flavobacterium dormitator: laminarin + H2O -> ? (use as carbon source) [Nagata 1990a]
Substrates and products in Flavobacterium dormitator: beta-glucan + H2O -> laminaridextrins (yeast glucan) [Nagasaki 1981, Nagata 1990a]; curdlan + H2O -> laminaripentaose (paramylon; product: main product) [Nagasaki 1981]; laminarin + H2O -> D-glucose + laminaribiose + laminaritriose + laminaritetraose + laminaripentaose + laminarihexaose (product: main product laminaripentaose) [Nagasaki 1981]; lichenin + H2O -> beta-D-glucopyranosyl-(1->3)-[beta-D-glucopyranosyl-(1->3)-beta-D-glucopyranosyl-(1->4)]-beta-D-glucopyranose + lichenin oligomers (product: laminaripentaose main product) [Nagasaki 1981]; transglycosylase activity [Nagasaki 1981]; pachyman + H2O -> laminarisaccharides [Nagasaki 1981]; curdlan + H2O -> laminaripentaose [Nagata 1990a]; laminarin + H2O -> D-glucose + laminaribiose + laminaritriose + laminaritetraose + laminaripentaose + laminarihexaose (product: D-glucose + laminaribiose) [Nagata 1990a]; laminarin + H2O -> D-glucose + laminaribiose + laminaritriose + laminaritetraose + laminaripentaose + laminarihexaose (product: laminaritriose + D-glucose) [Nagata 1990a]; lichenin + H2O -> beta-D-glucopyranosyl-(1->3)-[beta-D-glucopyranosyl-(1->3)-beta-D-glucopyranosyl-(1->4)]-beta-D-glucopyranose + lichenin oligomers (weak activity of enzyme I) [Nagata 1990a]; pachyman + H2O -> laminarisaccharides (weak activity of enzyme I) [Nagata 1990a]
Metals and ions in Flavobacterium dormitator: Ni2+ (1.5fold activity in the presence of 10 mM NiSO4) [Nagata 1990a]
Inhibitors (-) in Flavobacterium dormitator: Ag+ (72% inhibition of beta-1,3-glucanase activity after incubation with 1 mM at 5°C, pH 6.0, for 3 h) [Nagasaki 1981]; Hg2+ (96% inhibition of beta-1,3-glucanase IV activity after incubation with 1 mM at 5°C, pH 6.0, for 3 h, no inhibition in presence of beta-mercaptoethanol) [Nagasaki 1981]; Ag+ (87% of activity with 10 mM) [Nagata 1990a]; Hg2+ (99% inhibition with 10 mM) [Nagata 1990a]
Specific activity in Flavobacterium dormitator: 0.16 µmol/min/mg (laminarin as substrate) [Nagasaki 1981]; 0.46 µmol/min/mg (yeast glucan as substrate) [Nagasaki 1981]; 1.38 µmol/min/mg (pachyman as substrate) [Nagasaki 1981]; 25 µmol/min/mg (purified enzyme, laminarin as substrate) [Nagata 1990a]; 18 µmol/min/mg (purified beta-1,3 glucanase II from periplasmic fraction of Escherichia coli clone cells) [Nagata 1990b]
Post-translational modification in Flavobacterium dormitator: glycoprotein (10.3% carbohydrate, 17 hexose units) [Nagasaki 1981]; proteolytic modification (beta-1,3-glucanase I is formed by proteolysis of beta-1,3-glucanase II) [Nagata 1990b]
Subunits in Flavobacterium dormitator: monomer (1 * 27000) [Nagata 1990a]
Molecular weight in Flavobacterium dormitator: 31900-33000 Da (gel filtration, SDS-PAGE, ultracentrifugation) [Nagasaki 1981]; 27000 Da (SDS-PAGE) [Nagata 1990a]
pH optimum in Flavobacterium dormitator: 6-6.5 (pH 6.0 with yeast glucan, pH 6.5 with laminarin as substrate) [Nagasaki 1981]; 5.5 [Nagata 1990a]
Temperature optimum in Flavobacterium dormitator: 40-55 °C (40°C with yeast glucan, 55°C with laminarin as substrate) [Nagasaki 1981]; 40-55 °C (55°C laminarin as substrate) [Nagata 1990a]
pH stability in Flavobacterium dormitator: 6-9 (enzymes I, II and IV: 10 min, 55°C, stable, unstable below pH 6 and above pH 9) [Nagasaki 1981]; 6-9 [Nagata 1990a]
Thermal stability in Flavobacterium dormitator: 50-70 °C (enzyme IV: 80% of activity after heating at 50°C for 10 min) [Nagasaki 1981]; 50-70 °C (enzyme I: full activity on heating at 55°C at pH 6.0 for 10 min, substantial loss of activity by heating at 70°C for 10 min) [Nagata 1990a]
Stability in Flavobacterium dormitator: stable against proteolysis, full activity after papain treatment for 20 h [Nagata 1990a]
Cloning in Flavobacterium dormitator: expression in Escherichia coli [Nagata 1990b]
Purification in Flavobacterium dormitator: beta-1,3-glucanase II from periplasmic fraction of Escherichia coli clone cells [Nagata 1990b]
Names used in Flavobacterium dormitator: endo beta-1,3-glucanase IV [Nagasaki 1981]; endo-1,3(4)-beta-D-glucanase [Nagasaki 1981]; nonlytic endo-beta-1,3-glucanase I [Nagata 1990a]; endo-beta-1,3-glucanase [Nagata 1990b]

Protein in Rasamsonia emersonii: two endo-beta-D-glucanases EG VI and EG VII [McCarthy 2003]; studied in [Murray 2001]
Reaction and mechanism in Rasamsonia emersonii: (Glcbeta(1-3))n + H2O = laminaripentaose + (Glcbeta(1-3))n-5 (substrates include laminarin, lichenin, and cereal D-glucans, different from EC 3.2.1.52 beta-L-N-acetylhexosaminidase) [McCarthy 2003]
Substrates and products in Rasamsonia emersonii: 1,3-1,4-beta-D-glucan + H2O -> cellooligosaccharide (soluble, from barley, endo-acting enzyme, preference for mixed-link 1,3-1,4-beta-D-glucan substrates, highest catalytic efficiency with barley 1,3-1,4-beta-D-glucan; product: spectrum of oligosaccharide products by EG VI and EG VII including linear beta-1,4-gluco and mixed-link oligosaccharides, relative distribution of the cellooligosaccharides DP 1-5 after 24 h incubation) [McCarthy 2003]; carboxymethylcellulose + H2O -> cellobiose + cellotriose + glucose (soluble, 1,4-beta-D-glucan, endo-acting enzyme; product: EG VI releases mainly cellobiose and almost equimolar amounts of cellotriose and glucose, EG VII yields mainly cellobiose and glucose as final reaction products) [McCarthy 2003]; laminaran + H2O -> ? (from Laminaria digitata, 1,3-beta-glucan) [McCarthy 2003]; lichenan + H2O -> cellooligosaccharide (from Cetraria islandica, endo-acting enzyme, preference for mixed-link 1,3-1,4-beta-D-glucan substrates, rapid hydrolysis; product: spectrum of oligosaccharide products by EG VI and EG VII) [McCarthy 2003]; one active site per enzyme molecule [McCarthy 2003]; barley beta-glucan + H2O -> ? [Murray 2001]; lichenan + H2O -> ? [Murray 2001]; enzyme is active on 1,3-1,4-beta-D-glucans, with no activity against a range of aryl and methylumbelliferyl-beta-glycosides, alpha- and beta-linked polysaccharides, including oat spelts xylan, rhodymenan, and polygalacturonic acid, avicel, laminarin or pachyman [Murray 2001]
KM in Rasamsonia emersonii: pH 5, 50°C, EG VI: Km for barley 1,3-1,4-beta-D-glucan is 28.6 mg/ml, Km for lichenan is 58.8 mg/ml, Km for carboxymethylcellulose is 76.9 mg/ml, EG VII: Km for barley 1,3-1,4-beta-D-glucan is 9.1 mg/ml, Km for carboxymethylcellulose is 62.5 mg/ml [McCarthy 2003]; for lichenan (Km value 13.38 mg/ml, pH 5.0, 50°C) [Murray 2001]; for Barley beta-glucan (Km value 13.38 mg/ml, pH 5.0, 50°C) [Murray 2001]
kcat in Rasamsonia emersonii: 114.8 s-1 for 1,3-1,4-beta-D-glucan (pH 5, 50°C, soluble, from barley, EG VII) [McCarthy 2003]; 142.6 s-1 for carboxymethylcellulose (pH 5, 50°C, EG VII) [McCarthy 2003]; 174.7 s-1 for lichenan (pH 5, 50°C, EG VI) [McCarthy 2003]; 281.2 s-1 for 1,3-1,4-beta-D-glucan (pH 5, 50°C, soluble, from barley, EG VI) [McCarthy 2003]; 632.8 s-1 for carboxymethylcellulose (pH 5, 50°C, EG VI) [McCarthy 2003]; 269 s-1 for Barley beta-glucan (pH 5.0, 50°C) [Murray 2001]; 485 s-1 for lichenan (pH 5.0, 50°C) [Murray 2001]
kcat/KM in Rasamsonia emersonii: for Barley beta-glucan (kcat/Km value 20.1 ml/mg/s, pH 5.0, 50°C) [Murray 2001]; for lichenan (kcat/Km value 36.2 ml/mg/s, pH 5.0, 50°C) [Murray 2001]
Specific activity in Rasamsonia emersonii: 1652 µmol/min/mg (substrate lichenan, pH 5.0, 50°C) [Murray 2001]; 1963 µmol/min/mg (substrate barley beta-glucan, pH 5.0, 50°C) [Murray 2001]
Localisation in Rasamsonia emersonii: extracellular [Murray 2001]
Post-translational modification in Rasamsonia emersonii: glycoprotein (77% carbohydrate content) [Murray 2001]
Subunits in Rasamsonia emersonii: monomer (1 * 40700, SDS-PAGE) [Murray 2001]
Molecular weight in Rasamsonia emersonii: 40700 Da (gel filtration) [Murray 2001]
pH optimum in Rasamsonia emersonii: 5 (assay at) [McCarthy 2003]; 4.8 [Murray 2001]
pH range in Rasamsonia emersonii: 2.5-7.4 (more than 50% of maximum activity) [Murray 2001]
Temperature optimum in Rasamsonia emersonii: 50 °C (assay at) [McCarthy 2003]; 80 °C [Murray 2001]
pI in Rasamsonia emersonii: 4.4 (isoelectric focusing) [Murray 2001]
Thermal stability in Rasamsonia emersonii: EG VI and EG VII are thermostable [McCarthy 2003]; 100 °C (15 min, 15% residual activity) [Murray 2001]
Purification in Rasamsonia emersonii: EG VI and EG VII [McCarthy 2003]
Application in Rasamsonia emersonii: nutrition (endo-beta-D-glucanases EG VI and EG VII are ideal candidates for tailored modification of macromolecular beta-glucan in industrial applications) [McCarthy 2003]
Names used in Rasamsonia emersonii: beta-1,3-1,4-glucanase [McCarthy 2003]; endo-1,3-1,4-beta-D-glucanase [McCarthy 2003]; endo-1,3-beta-D-glucanase [McCarthy 2003]; laminaranase [McCarthy 2003]

Protein in Laceyella putida: A0A0P0UPC6 [Kobayashi 2016]
Substrates and products in Laceyella putida: curdlan + H2O -> laminaribiose + laminaritriose + ? (product: main products) [Kobayashi 2016]; laminarihexaose + H2O -> D-glucose + laminaribiose + laminaritriose [Kobayashi 2016]; laminarin + H2O -> ? (48% of the activity with curdlan) [Kobayashi 2016]; laminaripentaose + H2O -> D-glucose + laminaribiose + laminaritriose [Kobayashi 2016]; laminaritetraose + H2O -> D-glucose + laminaribiose + laminaritriose [Kobayashi 2016]; laminaritriose + H2O -> D-glucose + laminaribiose [Kobayashi 2016]; no substrates: xylan, colloidal chitin, carboxymethyl cellulose, polygalacturonic acid, pectin and laminaribiose [Kobayashi 2016]; pachyman + H2O -> ? (223% of the activity with curdlan) [Kobayashi 2016]
Inhibitors (-) in Laceyella putida: 2-Hydroxy-5-nitrobenzylbromide (5 mM, 47% inhibition) [Kobayashi 2016]; Hg2+ (1 mM, 39% inhibition) [Kobayashi 2016]; iodoacetic acid (5 mM, 34% inhibition) [Kobayashi 2016]; Pd2+ (1 mM, 23% inhibition) [Kobayashi 2016]
KM in Laceyella putida: 1.21 mM for laminaritetraose (pH 4.0, 50°C) [Kobayashi 2016]; 2.39 mM for Laminaripentaose (pH 4.0, 50°C) [Kobayashi 2016]; 2.73 mM for Laminarihexaose (pH 4.0, 50°C) [Kobayashi 2016]
kcat in Laceyella putida: 188 s-1 for laminaritetraose (pH 4.0, 50°C) [Kobayashi 2016]; 355 s-1 for Laminaripentaose (pH 4.0, 50°C) [Kobayashi 2016]; 582 s-1 for Laminarihexaose (pH 4.0, 50°C) [Kobayashi 2016]
Localisation in Laceyella putida: extracellular [Kobayashi 2016]
Subunits in Laceyella putida: x * 36000, SDS-PAGE, x * 39836, calculated [Kobayashi 2016]
Molecular weight in Laceyella putida: 36000 Da [Kobayashi 2016]
pH optimum in Laceyella putida: 4.2 [Kobayashi 2016]
Temperature optimum in Laceyella putida: 80 °C [Kobayashi 2016]
pI in Laceyella putida: 5 (calculated) [Kobayashi 2016]
pH stability in Laceyella putida: 2.4-8.7 (40°C, 30 min, about 50% residual activity) [Kobayashi 2016]
Thermal stability in Laceyella putida: enzyme shows relatively low thermostability, which is stabilized by adding laminarin, xylan, colloidal chitin, pectin, and its related polysaccharides [Kobayashi 2016]; 30-75 °C (30 min, pH 7.5, 20 mM Tris-HCl, 35-45% residual activtiy) [Kobayashi 2016]
Names used in Laceyella putida: GluA [Kobayashi 2016]

Protein in Coprinopsis cinerea: CC1G_01665 (A8N2G5) [Wang 2017]
Substrates and products in Coprinopsis cinerea: barley beta-glucan + H2O -> ? [Wang 2017]; carboxymethylpachyman + H2O -> ? [Wang 2017]; laminarin + H2O -> ? [Wang 2017]; laminaritetraose + H2O -> 2 laminaribiose [Wang 2017]; enzyme only acts on substrates containing beta-1,3 glycosidic bonds but not on substrates containing only beta-1,4- or beta-1,6-glycosidic bonds [Wang 2017]; periodate-oxidized laminarin + H2O -> ? [Wang 2017]
Metals and ions in Coprinopsis cinerea: Ca2+ (1 mM, 130% of initial activity) [Wang 2017]; Co2+ (1 mM, 143% of initial activity) [Wang 2017]; Fe3+ (1 mM, 116% of initial activity) [Wang 2017]; Mg2+ (1 mM, 113% of initial activity) [Wang 2017]; Mn2+ (1 mM, 215% of initial activity) [Wang 2017]
Inhibitors (-) in Coprinopsis cinerea: Cu2+ (1 mM, 5% of initial activity) [Wang 2017]; EDTA (1 mM, 84% of initial activity) [Wang 2017]; SDS (1 mM, 72% of initial activity) [Wang 2017]
KM in Coprinopsis cinerea: for Barley beta-glucan (Km value 20.8 mg/ml, pH 6.0, 50°C) [Wang 2017]; for Laminarin (Km value 6.5 mg/ml, pH 6.0, 50°C) [Wang 2017]
Specific activity in Coprinopsis cinerea: 35.5 µmol/min/mg (substrate laminarin, pH 6.0, 37°C) [Wang 2017]; 39.8 µmol/min/mg (substrate periodate-oxidized laminarin, pH 6.0, 37°C) [Wang 2017]; 72.1 µmol/min/mg (substrate carboxymethylpachyman, pH 6.0, 37°C) [Wang 2017]; 118.8 µmol/min/mg (substrate barley beta-glucan, pH 6.0, 37°C) [Wang 2017]
Source tissue in Coprinopsis cinerea: mycelium (high expression during mycelial stage) [Wang 2017]
Temperature optimum in Coprinopsis cinerea: 60 °C [Wang 2017]
Temperature range in Coprinopsis cinerea: 70 °C (20% of maximum activity) [Wang 2017]
Thermal stability in Coprinopsis cinerea: 40 °C (stable up to) [Wang 2017]
Cloning in Coprinopsis cinerea: expression in Pichia pastoris [Wang 2017]
Purification in Coprinopsis cinerea: recombinant protein [Wang 2017]
Names used in Coprinopsis cinerea: CC1G_01665 [Wang 2017]; ENG16A [Wang 2017]

Protein in Alicyclobacillus sp.: D7PC10 [Bai 2010]
Substrates and products in Alicyclobacillus sp.: beta-D-glucan + H2O -> ? (source of substrate: barley) [Bai 2010]; carboxymethyl-cellulose + H2O -> ? (15% of the activity with beta-D-glucan) [Bai 2010]; laminarin + H2O -> ? (6.2% of the activity with beta-D-glucan) [Bai 2010]; lichenan + H2O -> ? (109% of the activity with beta-D-glucan) [Bai 2010]
Metals and ions in Alicyclobacillus sp.: Co2+ (2 mM, 113% of initial activity) [Bai 2010]; Mn2+ (2 mM, 123% of initial activity) [Bai 2010]
Activators (+) in Alicyclobacillus sp.: 2-mercaptoethanol (2 mM, 119% of initial activity) [Bai 2010]
Inhibitors (-) in Alicyclobacillus sp.: Ag+ (2 mM, complete loss of activity) [Bai 2010]; Cr3+ (2 mM, 78% of initial activity) [Bai 2010]; Cu2+ (2 mM, 23% of initial activity) [Bai 2010]; EDTA (2 mM, 64% of initial activity) [Bai 2010]; Hg2+ (2 mM, complete loss of activity) [Bai 2010]
Function in Alicyclobacillus sp.: metabolism (enzyme is highly resistant to trypsin, alpha-chymotrypsin, collagenase and Neutrase 0.8L) [Bai 2010]
Subunits in Alicyclobacillus sp.: x * 60000, SDS-PAGE, x * 60700, calculated [Bai 2010]
Molecular weight in Alicyclobacillus sp.: 60000 Da (x * 60000, SDS-PAGE, x * 60700, calculated) [Bai 2010]; 60700 Da (x * 60000, SDS-PAGE, x * 60700, calculated) [Bai 2010]
pH optimum in Alicyclobacillus sp.: 5.8 [Bai 2010]
pH range in Alicyclobacillus sp.: 5-8 (more than 65% of maximum activity within) [Bai 2010]
Temperature optimum in Alicyclobacillus sp.: 55 °C [Bai 2010]
Temperature range in Alicyclobacillus sp.: 60 °C (rapid loss of activity above) [Bai 2010]
pH stability in Alicyclobacillus sp.: 3.8-11.2 (1 h, more than 60% residual activity) [Bai 2010]
Thermal stability in Alicyclobacillus sp.: 60 °C (1 h, more than 70% residual activity) [Bai 2010]; 70 °C (30 min, 20% residual activity) [Bai 2010]
Storage in Alicyclobacillus sp.: 4°C, 0.1 M McIlvaine buffer, pH 5.8, retains almost all initial activity after 1 week of storage [Bai 2010]
Cloning in Alicyclobacillus sp.: expression in Pichia pastoris [Bai 2010]
Application in Alicyclobacillus sp.: food industry (application in malting and brewing industry. Under simulated mashing conditions, addition of Agl9A at 20 U/ml or a commercial xylanase at 200 U/ml reduce the filtration rate by 26.71% and 20.21%, respectively, and viscosity by 6.12% and 4.78%, respectively. Combined use of Agl9A at 10 U/ml and the xylanase at 100 U/ml even more effectively reduces the filtration rate by 31.73% and viscosity by 8.79%) [Bai 2010]
Names used in Alicyclobacillus sp.: Agl9A [Bai 2010]

Protein in Paenibacillus sp.: A0A088BCU2 (clone HB 2-4, gene bglc8H or lic8H) [Na 2015]
Natural substrates and products in Paenibacillus sp.: the enzyme has a broad substrate specificity and hydrolyzes barley-beta-D-glucan before chitosan, carboxymethyl-cellulose, and lichenan [Na 2015]
Substrates and products in Paenibacillus sp.: chitosan + H2O -> ? [Na 2015]; laminarin + H2O -> ? [Na 2015]; lichenan + H2O -> ? [Na 2015]; the enzyme hydrolyzes cello-oligosaccharides (G3-G6) to cellotriose and cellobiose but not to D-glucose. Barley beta-glucan and lichenan are hydrolyzed by the enzyme to cellotetraose as the major product [Na 2015]
Metals and ions in Paenibacillus sp.: Ca2+ (activates, 5 mM Ca2+ increases the lichenase activity by 15%. Ca2+ increases the heat stability of the lichenase activity) [Na 2015]
Specific activity in Paenibacillus sp.: 2.22 µmol/min/mg (purified native enzyme, pH 5.0, 50°C) [Na 2015]
Function in Paenibacillus sp.: evolution (the enzyme belongs to glycoside hydrolase family 8 (GH8) and contains A154TDGDMDIAYSLLLADKQW172. The enzyme has a lower ratio of lichenase/barley-beta-D-glucanase activities compared to glycoside hydrolase family GH16 enzymes) [Na 2015]; Glu95 and Asp156 are catalytically active residues [Na 2015]
Variants in Paenibacillus sp.: D156A (site-directed mutagenesis, the mutant shows a nearly complete loss of enzyme activity) [Na 2015]; E95A (site-directed mutagenesis, the mutant shows a nearly complete loss of enzyme activity) [Na 2015]
Subunits in Paenibacillus sp.: x * 41561, sequence calculation, x * 40000, SDS-PAGE [Na 2015]
Molecular weight in Paenibacillus sp.: 40000 Da (x * 41561, sequence calculation, x * 40000, SDS-PAGE) [Na 2015]; 41561 Da (x * 41561, sequence calculation, x * 40000, SDS-PAGE) [Na 2015]
pH optimum in Paenibacillus sp.: 5 (except for chitosanase activity with an optimum at pH 7.0) [Na 2015]
Temperature optimum in Paenibacillus sp.: 50 °C (except for barley-beta-D-glucanase activity with an optimum at 40°C) [Na 2015]
pI in Paenibacillus sp.: 7.61 (sequence calculation) [Na 2015]
Thermal stability in Paenibacillus sp.: Ca2+ increases the heat stability of the lichenase activity retaining 59% activity in the presence of Ca2+ after 15 min of heat treatment at 70°C, compared to 34% in the absence of Ca2+. Ca2+ also increases the heat stability of the beta-glucanase activity (from 18 to 28%). No significant influence of Ca2+ on the heat stability of the chitosanase and CMCase activities are observed [Na 2015]
Cloning in Paenibacillus sp.: gene bglc8H, DNA and amino acid sequence determination and analysis, phylogenetic tree, cloning in Escherichia coli strain DH5alpha [Na 2015]
Purification in Paenibacillus sp.: native enzyme 10.1fold by anion exchange and hydroxyapatite chromatography [Na 2015]
Names used in Paenibacillus sp.: barley-beta-D-glucanase [Na 2015]; beta-1,3-1,4-glucanase [Na 2015]; chitosanase [Na 2015]; CMCase [Na 2015]; laminarinase [Na 2015]; Lic8H [Na 2015]; Lichenase [Na 2015]

Protein in Thermothelomyces heterothallicus: studied in [Merzlov 2015]
Substrates and products in Thermothelomyces heterothallicus: beta-glucan + H2O -> ? (degree of hydrolysis reaches 10%, products are oligosaccharides with degree of polymerization 2-10) [Merzlov 2015]; curdlan + H2O -> ? [Merzlov 2015]; laminarin + H2O -> ? [Merzlov 2015]; lichenan + H2O -> ? [Merzlov 2015]; no substrates: xylan, microcrystalline cellulose, and 4-nitrophenylbeta-D-glucopyranoside [Merzlov 2015]
KM in Thermothelomyces heterothallicus: for Laminarin (Km value 1.1 mg/ml, pH 5.0, 50°C) [Merzlov 2015]; for beta-Glucan (Km value 2.5 mg/ml, pH 5.0, 50°C) [Merzlov 2015]
kcat in Thermothelomyces heterothallicus: 156 s-1 for Laminarin (pH 5.0, 50°C) [Merzlov 2015]; 156 s-1 for beta-Glucan (pH 5.0, 50°C) [Merzlov 2015]
kcat/KM in Thermothelomyces heterothallicus: for Laminarin (kcat/Km value 10.6 ml/s/mg, pH 5.0, 50°C) [Merzlov 2015]; for beta-Glucan (kcat/Km value 19.8 ml/s/mg, pH 5.0, 50°C) [Merzlov 2015]
Specific activity in Thermothelomyces heterothallicus: 5.3 µmol/min/mg (substrate curdlan, pH 5.0, 50°C) [Merzlov 2015]; 15 µmol/min/mg (substrate laminarin, pH 5.0, 50°C) [Merzlov 2015]; 54 µmol/min/mg (substrate beta-glucan, pH 5.0, 50°C) [Merzlov 2015]; 56 µmol/min/mg (substrate lichenan, pH 5.0, 50°C) [Merzlov 2015]
Localisation in Thermothelomyces heterothallicus: extracellular [Merzlov 2015]
Subunits in Thermothelomyces heterothallicus: x * 31000, SDS-PAGE [Merzlov 2015]
pH optimum in Thermothelomyces heterothallicus: 4.3-5.2 [Merzlov 2015]
pH range in Thermothelomyces heterothallicus: 3.8-6 (more than 50% of maximum activity within) [Merzlov 2015]
Temperature optimum in Thermothelomyces heterothallicus: 59-67 °C [Merzlov 2015]
Temperature range in Thermothelomyces heterothallicus: 45-70 °C (more than 50% of maximum activity within) [Merzlov 2015]
Cloning in Thermothelomyces heterothallicus: expression in Talaromyces verruculosus [Merzlov 2015]
Application in Thermothelomyces heterothallicus: degradation (oligosaccharides with degree of polymerization 2-10 are formed by hydrolysis of beta-glucan and laminarin. The recombinant enzyme preparations are fast and effective in decreasing the reduced viscosity of wholegrain barley extract than some commercial enzyme preparations) [Merzlov 2015]
Names used in Thermothelomyces heterothallicus: LAM [Merzlov 2015]

Protein in Caldicellulosiruptor sp. F32: A0A0S2UQ60 [Meng 2016]
Substrates and products in Caldicellulosiruptor sp. F32: barley beta-glucan + H2O -> ? [Meng 2016]; beta-1,3-1,4-D-glucotriose + H2O -> D-glucose + cellobiose [Meng 2016]; laminarin + H2O -> ? [Meng 2016]; enzyme hydrolyzes both beta-1,3-glucan (laminarin) and beta-1,3-1,4-glucan linkages, catalyzes endo-hydrolysis of the beta-1,4 glycosidic linkage adjacent to a 3-O-substituted glucosyl residues in the mixed linked beta-glucans, as well as the beta-1,3 linkage. No substrates: carboxymethylcellulose, avicel [Meng 2016]
Metals and ions in Caldicellulosiruptor sp. F32: Co2+ (1 mM, 119% of initial activity) [Meng 2016]
Inhibitors (-) in Caldicellulosiruptor sp. F32: dithiothreitol (10 mM, 77% residual activity) [Meng 2016]; EDTA (10 mM, 63% residual activity) [Meng 2016]; Mn2+ (1 mM, 56% of initial activity) [Meng 2016]; SDS (10 mM, 70% residual activity) [Meng 2016]; Urea (10 mM, 85% residual activity) [Meng 2016]
KM in Caldicellulosiruptor sp. F32: for Barley beta-glucan (Km value 1.38 mg/ml, pH 6.5, 75°C) [Meng 2016]; for Laminarin (Km value 2.63 mg/ml, pH 6.5, 75°C) [Meng 2016]
kcat/KM in Caldicellulosiruptor sp. F32: for Laminarin (kcat/Km value 102 ml/mg/s, pH 6.5, 75°C) [Meng 2016]; for Barley beta-glucan (kcat/Km value 2116 ml/mg/s, pH 6.5, 75°C) [Meng 2016]
Specific activity in Caldicellulosiruptor sp. F32: 172 µmol/min/mg (substrate laminarin, pH 6.5, 75°C) [Meng 2016]; 2961 µmol/min/mg (substrate barley beta-glucan, pH 6.5, 75°C) [Meng 2016]
pH optimum in Caldicellulosiruptor sp. F32: 6.5 [Meng 2016]
Temperature optimum in Caldicellulosiruptor sp. F32: 75 °C [Meng 2016]
Thermal stability in Caldicellulosiruptor sp. F32: 75 °C (half-life 45 h) [Meng 2016]; 85 °C (30 min, 20% residual activity) [Meng 2016]
Cloning in Caldicellulosiruptor sp. F32: expression in Escherichia coli [Meng 2016]
Purification in Caldicellulosiruptor sp. F32: recombinant protein [Meng 2016]
Names used in Caldicellulosiruptor sp. F32: Lam16A [Meng 2016]

Protein in Phanerodontia chrysosporium: studied in [Vasur 2006]; lam16A (Q874E3) [Kawai 2006, Vasur 2010]
Substrates and products in Phanerodontia chrysosporium: laminarin + H2O -> 6-O-glucosyl-laminaritriose + ? (6-O-glucosyl-laminaritriose is produced as one of the major products) [Kawai 2006]; lichenan + H2O -> ? [Kawai 2006]; lichenan + H2O -> 4-O-glucosyl-laminaribiose + ? (4-O-glucosyl-laminaribiose is produced as one of the major products) [Kawai 2006]; the enzyme strictly recognizes beta-D-Glcp-(1,3)-D-Glcp at subsites -2 and -1. It permits 6-O-glucosyl substitution at subsite +1 and a beta-1,4-glucosidic linkage at the catalytic site [Kawai 2006]; alpha-laminariheptaosyl fluoride -> ? (product: substrate can make a nucleophilic attack upon itself, the major product being a cyclic beta-1,3-heptaglucan. NMR confirms uniquely beta-1,3-linkages and no reducing end. The cyclic laminariheptaose molecule is not completely planar and torsion angles at the glycosidic linkages fluctuate between two energy minima) [Vasur 2010]; laminariheptaose + H2O -> ? [Vasur 2010]
Localisation in Phanerodontia chrysosporium: extracellular [Kawai 2006]
Post-translational modification in Phanerodontia chrysosporium: glycoprotein (glycosylation at Asn43) [Vasur 2006]; glycoprotein (the degree of glycosylation is similar in the wild-type and recombinant proteins) [Kawai 2006]
Variants in Phanerodontia chrysosporium: E115S (X-ray crystallography screening of ligands bound nucleophile mutant E115S. Laminariheptaose binds in an arch with the reducing and nonreducing ends occupying either side of the catalytic cleft of the enzyme. R-laminariheptaosyl fluoride can make a nucleophilic attack upon itself, the major product being a cyclic beta-1,3-heptaglucan) [Vasur 2010]
Subunits in Phanerodontia chrysosporium: x * 36000, SDS-PAGE [Kawai 2006]
Molecular weight in Phanerodontia chrysosporium: 36000 Da (x * 36000, SDS-PAGE) [Kawai 2006]
Crystal structure in Phanerodontia chrysosporium: structure was solved at 1.34 A resolution using native sulfur SAD X-ray crystallography. Crystallized in space group P2(1)2(1)2(1), with unit-cell parameters a = 38, b = 47, c = 152 A [Vasur 2006]; X-ray crystallography screening of ligands bound nucleophile mutant E115S, to 1 A resolution. Laminariheptaose binds in an arch with the reducing and nonreducing ends occupying either side of the catalytic cleft of the enzyme. alpha-Laminariheptaosyl fluoride can make a nucleophilic attack upon itself, the major product being a cyclic beta-1,3-heptaglucan. The cyclic laminariheptaose molecule is not completely planar and torsion angles at the glycosidic linkages fluctuate between two energy minima [Vasur 2010]
Cloning in Phanerodontia chrysosporium: recombinantly expressed in Pichia pastoris [Vasur 2006]; expression in Pichia pastoris [Kawai 2006]
Purification in Phanerodontia chrysosporium: recombinant enzyme [Kawai 2006]
Names used in Phanerodontia chrysosporium: laminarinase Lam16A [Vasur 2006]; endo-1,3(4)-beta-glucanase [Kawai 2006]; Lam16A [Kawai 2006]; laminarinase 16A [Vasur 2010]

Protein in Cellulosimicrobium funkei: A0A0P0IZM9 [Kim 2016]
Substrates and products in Cellulosimicrobium funkei: avicel + H2O -> ? [Kim 2016]; barley beta-1,3-1,4-D-glucan + H2O -> cellotriose [Kim 2016]; carboxymethylcellulose + H2O -> ? (45% of the activity with barley beta-1,3-1,4-D-glucan) [Kim 2016]; cellopentaose + H2O -> cellobiose + cellotriose [Kim 2016]; konjac glucomannan + H2O -> ? (40% of the activity with barley beta-1,3-1,4-D-glucan) [Kim 2016]; lichenan + H2O -> ? (48% of the activity with barley beta-1,3-1,4-D-glucan) [Kim 2016]; activity in decreasing order is barley beta-1,3-1,4-D-glucan, carboxymethylcellulose, lichenan, avicel, konjac glucomannan. No substrates: cellobiose, cellotriose, p-nitrophenyl derivatives of mono- and disaccharides, or beta-1,3-D-glucan, beta-1,4-D-galactomannan, and beta-1,4-D-xylan [Kim 2016]
Metals and ions in Cellulosimicrobium funkei: Ca2+ (1 mM, 1.2fold increase in activity) [Kim 2016]; Co2+ (1 mM, 1.4fold increase in activity) [Kim 2016]; Mn2+ (1 mM, 1.2fold increase in activity) [Kim 2016]
Inhibitors (-) in Cellulosimicrobium funkei: Hg2+ (1 mM, slight inhibition) [Kim 2016]; N-bromosuccinimide (10 min, 95% loss of activity) [Kim 2016]
Specific activity in Cellulosimicrobium funkei: 2.8 µmol/min/mg (substrate carboxymethylcellulose, pH 5.0, 50°C) [Kim 2016]; 6.2 µmol/min/mg (substrate barley beta-1,3-1,4-D-glucan, pH 5.0, 50°C) [Kim 2016]
Subunits in Cellulosimicrobium funkei: x * 56000, calculated and SDS-PAGE [Kim 2016]
pH optimum in Cellulosimicrobium funkei: 5 [Kim 2016]
Temperature optimum in Cellulosimicrobium funkei: 50 °C [Kim 2016]
pI in Cellulosimicrobium funkei: 4.5 (calculated) [Kim 2016]
pH stability in Cellulosimicrobium funkei: 4-10 (1 h, 90% residual activity) [Kim 2016]
Thermal stability in Cellulosimicrobium funkei: 50 °C (half-life 12 min) [Kim 2016]
Cloning in Cellulosimicrobium funkei: expression in Escherichia coli [Kim 2016]
Names used in Cellulosimicrobium funkei: CelL [Kim 2016]

References:
[Nagasaki 1981] Nagasaki, S.; Mori, H.; Yamamoto, S. Characterization of endo beta-1,3-glucanase IV from Flavobacterium dorminator var. glucanolyticae FA-5 (1981), Agric. Biol. Chem., 45, 2689-2694.
[Nagata 1990a] Nagata, S.; Sawatani, M.; Kuriyama, M.; Misono, H.; Nagasaki, S. Purification and characterization of nonlytic endo-beta-1,3-glucanase I from Flavobacterium dormitator var. glucanolyticae (1990), Agric. Biol. Chem., 54, 2107-2114.
[Nagata 1990b] Nagata, S.; Isafumi, M.; Ishihara, F.; Misono, H.; Nagasaki, S. Cloning and expression of endo-beta-1,3-glucanase gene from Flavobacterium dorminator in Escherichia coli and characterization of the gene product (1990), Agric. Biol. Chem., 54, 2675-2680.
[McCarthy 2003] McCarthy, T.; Hanniffy, O.; Savage, A.V.; Tuohy, M.G. Catalytic properties and mode of action of three endo-beta-glucanases from Talaromyces emersonii on soluble beta-1,4- and beta-1,3;1,4-linked glucans (2003), Int. J. Biol. Macromol., 33, 141-148.
[Vasur 2006] Vasur, J.; Kawai, R.; Larsson, A.M.; Igarashi, K.; Sandgren, M.; Samejima, M.; Stahlberg, J. X-ray crystallographic native sulfur SAD structure determination of laminarinase Lam16A from Phanerochaete chrysosporium (2006), Acta Crystallogr. Sect. D, 62, 1422-1429.
[Kawai 2006] Kawai, R.; Igarashi, K.; Yoshida, M.; Kitaoka, M.; Samejima, M. Hydrolysis of beta -1,3/1,6-glucan by glycoside hydrolase family 16 endo-1,3(4)-beta-glucanase from the basidiomycete Phanerochaete chrysosporium (2006), Appl. Microbiol. Biotechnol., 71, 898-906.
[Bai 2010] Bai, Y.; Wang, J.; Zhang, Z.; Shi, P.; Luo, H.; Huang, H.; Luo, C.; Yao, B. A novel family 9 beta-1,3(4)-glucanase from thermoacidophilic Alicyclobacillus sp. A4 with potential applications in the brewing industry (2010), Appl. Microbiol. Biotechnol., 87, 251-259.
[Vasur 2010] Vasur, J.; Kawai, R.; Jonsson, K.H.; Widmalm, G.; Engstroem, A.; Frank, M.; Andersson, E.; Hansson, H.; Forsberg, Z.; Igarashi, K.; Samejima, M.; Sandgren, M.; Stahlberg, J. Synthesis of cyclic beta-glucan using laminarinase 16A glycosynthase mutant from the basidiomycete Phanerochaete chrysosporium (2010), J. Am. Chem. Soc., 132, 1724-1730.
[Na 2015] Na, H.B.; Jung, W.K.; Jeong, Y.S.; Kim, H.J.; Kim, S.K.; Kim, J.; Yun, H.D.; Lee, J.K.; Kim, H. Characterization of a GH family 8 beta-1,3-1,4-glucanase with distinctive broad substrate specificity from Paenibacillus sp. X4 (2015), Biotechnol. Lett., 37, 643-655.
[Kobayashi 2016] Kobayashi, T.; Uchimura, K.; Kubota, T.; Nunoura, T.; Deguchi, S. Biochemical and genetic characterization of beta-1,3 glucanase from a deep subseafloor Laceyella putida (2016), Appl. Microbiol. Biotechnol., 100, 203-214.
[Merzlov 2015] Merzlov, D.A.; Zorov, I.N.; Dotsenko, G.S.; Denisenko, Y.A.; Rozhkova, A.M.; Satrutdinov, A.D.; Rubtsova, E.A.; Kondratieva, E.G.; Sinitsyn, A.P. Properties of enzyme preparations and homogeneous enzymes - endoglucanases EG2 Penicillium verruculosum and LAM Myceliophthora thermophila (2015), Biochemistry (Moscow), 80, 473-482 .
[Murray 2001] Murray, P.G.; Grassick, A.; Laffey, C.D.; Cuffe, M.M.; Higgins, T.; Savage, A.V.; Planas, A.; Tuohy, M.G. Isolation and characterization of a thermostable endo-beta-glucanase active on 1,3-1,4-beta-D-glucans from the aerobic fungus Talaromyces emersonii CBS 814.70 (2001), Enzyme Microb. Technol., 29, 90-98 .
[Kim 2016] Kim, D.; Lee, M.; Cho, H.; Lee, J.; Lee, M.; Chung, C.; Shin, D.; Rhee, Y.; Son, K.; Park, H. Genetic and functional characterization of an extracellular modular GH6 endo-beta-1,4-glucanase from an earthworm symbiont, Cellulosimicrobium funkei HY-13 (2016), Antonie van Leeuwenhoek, 109, 1-12 .
[Meng 2016] Meng, D.D.; Wang, B.; Ma, X.Q.; Ji, S.Q.; Lu, M.; Li, F.L. Characterization of a thermostable endo-1,3(4)-beta-glucanase from Caldicellulosiruptor sp. strain F32 and its application for yeast lysis (2016), Appl. Microbiol. Biotechnol., 100, 4923-4934 .
[Wang 2017] Wang, J.; Kang, L.; Liu, Z.; Yuan, S. Gene cloning, heterologous expression and characterization of a Coprinopsis cinerea endo-beta-1,3(4)-glucanase (2017), Fungal Biol., 121, 61-68 .